Organism: Pseudomonas savastanoi pv. phaseolicola (strain 1448A / Race 6) (Pseudomonas syringae pv. phaseolicola (strain 1448A / Race 6))

Sub-pathway: L-glutamate 5-semialdehyde from L-glutamate
Step 1 of 2: Glutamate 5-kinase, gene proB (PSPPH_0716), UniProt Q48NL1, EC 2.7.2.11
  L-glutamate + ATP = L-glutamyl 5-phosphate + ADP [RHEA:14877]
  Location: Cytoplasm
  Evidence for the pathway: by sequence model
Step 2 of 2: Gamma-glutamyl phosphate reductase, gene proA (PSPPH_4411), UniProt Q48DL4, EC 1.2.1.41
  L-glutamate 5-semialdehyde + phosphate + NADP(+) = L-glutamyl 5-phosphate + NADPH + H(+) [RHEA:19541]
  Location: Cytoplasm
  Function: Catalyzes the NADPH-dependent reduction of L-glutamate 5-phosphate into L-glutamate 5-semialdehyde and phosphate. The product spontaneously undergoes cyclization to form 1-pyrroline-5-carboxylate.
  Evidence for the pathway: by sequence model

Pathway: L-proline biosynthesis (amino-acid biosynthesis) in Pseudomonas savastanoi pv. phaseolicola (strain 1448A / Race 6) (Pseudomonas syringae pv. phaseolicola (strain 1448A / Race 6)).
